ATR (Homo sapiens): relations recorded in PhosphoSitePlus

ATR changes the state of CHEK1 [PMID 10859163, 10859164, 11090622, 11390642, 11865061, 11896572 and 281 more]; CHEK2 [PMID 10744722, 10973490, 11025670, 11085506, 11096068, 11390408 and 199 more]; DBF4 [PMID 11090622, 12545175, 12620222, 15279790, 15707391, 17525332 and 1 more]; FANCA [PMID 9398857, 9742112, 9789045, 10373536, 11050007, 11063725 and 15 more]; FANCD2 [PMID 11239453, 12086603, 12612651, 14988723, 15302935, 15314022 and 16 more]; FANCI [PMID 11239453, 14988723, 15314022, 16943440, 17412408, 17478428 and 8 more]; FANCM [PMID 16943440, 18931676, 20670894, 22258451, 23698467, 23723247 and 1 more]; MCM2 [PMID 11090622, 12545175, 12620222, 15210935, 15279790, 15448142 and 37 more]; MCM3 [PMID 11090622, 12545175, 12620222, 15210935, 15279790, 15707391 and 2 more]; RPA2 [PMID 9139719, 9295339, 14872059, 15060176, 16943440, 17035231 and 55 more]; SMC1A [PMID 11673449, 11877376, 11877377, 12447382, 12607003, 12607005 and 47 more]; TP53 [PMID 1406679, 8327466, 9363941, 9733514, 9733515, 9744860 and 394 more].
ATR controls phosphorylation of AKAP12 [PMID 17525332, 21983960, 27251275, 27683220]; APBB1 [PMID 25397632, 27176072]; ATM [PMID 12556884, 14695167, 14871926, 15048089, 15073169, 15140942 and 195 more]; ATRIP [PMID 15451423]; BLM [PMID 12034743, 14729972, 16199871, 16880735, 21712546, 25766002 and 2 more]; BORA [PMID 18378770, 18521620, 23592782, 25742493, 34759346]; BRCA1 [PMID 10550055, 10866324, 11114888, 11278964, 11313470, 12183412 and 32 more]; CCAR2 [PMID 15302935, 18077418, 21712546, 22465953, 22735644, 23186163 and 6 more]; CCDC82 [PMID 17525332, 18077418, 19651622, 20068231, 20071362, 20164059 and 18 more]; CDKN2A [PMID 12529334, 20152798, 21270107, 24719451, 28120917]; CEP164 [PMID 18283122]; CHEK1 [PMID 10859163, 10859164, 11090622, 11390642, 11865061, 11896572 and 273 more]; CHEK2 [PMID 10744722, 10973490, 11025670, 11085506, 11096068, 11390408 and 198 more]; CHTF18 [PMID 16964243, 17525332, 18077418, 19413330, 21406692, 21712546 and 4 more]; CNOT2 [PMID 17525332, 18077418, 21552520, 23749302]; CREB1 [PMID 15073328, 16293623, 17209043, 17426037, 20730097, 23814058]; CUX1 [PMID 18077418]; DAXX [PMID 18077418, 23186163]; DBF4 [PMID 17525332, 22123827]; DCK [PMID 16361699, 17065079, 17350163, 17525332, 18258203, 18669648 and 30 more]; DCLRE1C [PMID 15468306, 15723659, 16600297, 16874298, 17242184, 19423708 and 5 more]; E2F1 [PMID 11459832, 22184068, 27903963]; EWSR1 [PMID 19076070, 33293370]; FANCA [PMID 9398857, 9742112, 9789045, 10373536, 11050007, 11063725 and 15 more]; FANCD2 [PMID 11239453, 12086603, 12612651, 14988723, 15302935, 15314022 and 12 more].
ATR controls phosphorylation of FANCI [PMID 11239453, 14988723, 15314022, 16943440, 17412408, 17478428 and 4 more]; FANCM [PMID 23698467, 31067464]; FARSA [PMID 18077418, 21406692, 22496350, 22617229, 23312004, 23749302 and 6 more]; GINS2 [PMID 17525332, 18077418, 18452278, 18669648, 19413330, 19651622 and 16 more]; GPS1 [PMID 17525332, 18077418, 18669648, 19413330, 19651622, 19664994 and 28 more]; HUWE1 [PMID 18077418, 19690332, 21712546, 21983960, 23186163]; IRS1 [PMID 9312143, 18077418, 18952604, 20363803, 20736484, 22424773 and 5 more]; KAT2B [PMID 32966758]; KIFC1 [PMID 21712546, 21851590, 23186163, 23312004, 23749302, 23911959 and 5 more]; KMT2A [PMID 19276368, 20818375, 23911959]; MARCKSL1 [PMID 17525332, 18077418, 19690332, 21712546, 21983960, 23186163 and 4 more]; MCC [PMID 20393185, 21779472, 23312004, 24719451, 25850435, 27251275]; MCM2 [PMID 15210935, 15448142, 16446360, 17062569, 17525332, 18077418 and 32 more]; MCM3 [PMID 15210935, 21983960, 23749302]; MCPH1 [PMID 25159151, 25301947]; MDC1 [PMID 17525332, 18077418, 18669648, 20068231, 20363803, 21712546 and 6 more]; MDM2 [PMID 14654783, 19816404, 20708156, 21986495, 24275569]; NBN [PMID 10608806, 10766245, 10802669, 10839544, 10839545, 12433983 and 64 more]; NPM1 [PMID 15082766, 16565220, 16912078, 17287340, 17446864, 18220336 and 60 more]; PARP1 [PMID 17525332, 18452278, 19276368, 20363803, 23186163, 25159151 and 3 more]; PELP1 [PMID 17525332, 19691289, 20068231, 20860994, 21406692, 21712546 and 10 more]; PHF14 [PMID 18077418, 18669648, 19690332, 20068231, 20164059, 21406692 and 10 more]; POLH [PMID 21242293, 26988343]; PRKDC [PMID 12186630, 12231622, 12649176, 15507430, 15677476, 15758953 and 51 more]; RAD17 [PMID 10608806, 11418864, 11687627, 14871926, 16705183, 16872911 and 11 more].
ATR controls phosphorylation of RASSF1 [PMID 19962312, 22389451, 25218637, 25368379]; RBBP8 [PMID 23273981, 24837676, 31097467]; RPA2 [PMID 9139719, 9295339, 14872059, 15060176, 17035231, 17928296 and 47 more]; SARS1 [PMID 17525332, 33351793]; SIAH1 [PMID 18536714]; SIRT7 [PMID 33495326]; SMARCAL1 [PMID 23873943, 24150942]; SMARCC2 [PMID 19525936]; SMC1A [PMID 11877376, 11877377, 12447382, 12607003, 12607005, 14695167 and 45 more]; SP1 [PMID 17609267, 18171990, 18619531, 22826432, 25355892, 35124373 and 1 more]; SRPK1 [PMID 22727668, 33808326]; SUGP2 [PMID 17525332, 18077418, 23312004, 24719451, 25159151, 25884760 and 1 more]; SUN2 [PMID 12239280, 18077418, 18452278, 23186163, 23911959, 24275569 and 4 more]; TP53 [PMID 1406679, 8327466, 9363941, 9733514, 9733515, 9744860 and 393 more]; TP53BP1 [PMID 15302935, 16964243, 17525332, 17553757, 18452278, 18669648 and 19 more]; TUT1 [PMID 18077418, 22424773, 25159151]; UIMC1 [PMID 18519686]; USP28 [PMID 16901786, 17478428, 17525332, 21712546, 23186163, 31938050 and 1 more]; VCP [PMID 16140914, 17525332, 18077418, 21983960, 32521270, 34680224]; WDHD1 [PMID 17525332, 23186163, 23312004, 26082189, 35867033]; WRN [PMID 10608806, 17525332, 26695548, 31141682]; XPA [PMID 16540648, 17525332, 19586908, 23178497, 23186163, 30327428 and 2 more]; XRCC2 [PMID 17525332, 30566856]; XRCC3 [PMID 17525332, 23438602]; ZDHHC13 [PMID 23749302, 28869973].
ATR controls phosphorylation of ZSCAN5A [PMID 18077418].
ATR has its phosphorylation controlled by ABL1 [PMID 20798688]; CDK1 [PMID 17976513, 18691976, 20498628, 21532626, 21705319, 21712546 and 19 more]; PRKACA [PMID 18691976, 20068231, 20071362, 20097925, 20363803, 20736484 and 21 more].